HIF1A
Type: protein
Organism: Homo sapiens
Identifier: Q16665
Protein name: Hypoxia-inducible factor 1-alpha

Targets:
HIF1A up-regulates Epithelial-mesenchymal_transition (phenotype) (indirect). PMID 27476001
HIF1A up-regulates Glycolysis (phenotype) (indirect). PMID 28623342, PMID 17415528
HIF1A up-regulates Metabolism (phenotype) (indirect). PMID 17415528
HIF1A is a component of HIF-1 complex (complex). PMID 27692180
HIF1A increases the expression of ABCB1 by transcriptional regulation (indirect). PMID 12067980
HIF1A increases the expression of ALAS2 by transcriptional regulation (indirect). PMID 21207956
HIF1A increases the expression of ALDOA by transcriptional regulation (indirect). PMID 8955077
HIF1A increases the expression of Aldolase (protein family) by transcriptional regulation (indirect). PMID 8955077
HIF1A increases the expression of CCL2 by transcriptional regulation. PMID 17474992
HIF1A increases the expression of CD274 by transcriptional regulation (indirect). PMID 27141364
HIF1A up-regulates the quantity of EPO by transcriptional regulation. PMID 8756616
HIF1A increases the expression of EPO by transcriptional regulation. PMID 8663540
HIF1A increases the expression of FAM162A by transcriptional regulation. PMID 15082785
HIF1A increases the expression of IL1B by transcriptional regulation. PMID 25750431, PMID 17548584, PMID 24352507
HIF1A increases the expression of KDM2A by transcriptional regulation. PMID 32938217
HIF1A increases the expression of KDM2B by transcriptional regulation. PMID 32938217
HIF1A increases the expression of KDM3A by transcriptional regulation. PMID 32938217
HIF1A increases the expression of KDM4B by transcriptional regulation. PMID 20682797, PMID 32938217
HIF1A increases the expression of KDM4C by transcriptional regulation. PMID 32938217
HIF1A increases the expression of KDM5A by transcriptional regulation. PMID 32938217
HIF1A increases the expression of KDM5B by transcriptional regulation. PMID 32938217
HIF1A increases the expression of KDM5C by transcriptional regulation. PMID 32938217
HIF1A increases the expression of KDM6B by transcriptional regulation. PMID 32938217
HIF1A increases the expression of KDM7A by transcriptional regulation. PMID 32938217
HIF1A increases the expression of MDK by transcriptional regulation. PMID 20431264
HIF1A increases the expression of MMP2 by transcriptional regulation. PMID 23093058
HIF1A increases the expression of NT5E by transcriptional regulation (indirect). PMID 12370277
HIF1A increases the expression of P4HA1 by transcriptional regulation. PMID 40332386
HIF1A increases the expression of PDK1 by transcriptional regulation. PMID 16517405
HIF1A increases the expression of PGK1 by transcriptional regulation (indirect). PMID 8089148
HIF1A increases the expression of PKG (protein family) by transcriptional regulation (indirect). PMID 8089148
HIF1A increases the expression of STC2 by transcriptional regulation. PMID 18394600
HIF1A increases the expression of TWIST1 by transcriptional regulation. PMID 18635960
HIF1A up-regulates the quantity of VEGFA by transcriptional regulation. PMID 8387214
HIF1A represses the expression of CDH1 by transcriptional regulation. PMID 23093058
HIF1A represses the expression of KDM1A by transcriptional regulation. PMID 32938217
HIF1A represses the expression of TM9SF4 by transcriptional regulation. PMID 25961573